iND750: Transport, Vacuolar
Organism: Saccharomyces cerevisiae S288C
7 reactions.

1. CO2 vacuolar transport
   CO2 [cytosol] <=> CO2 [vacuole]

2. Glucose transport  vacuolar
   D-Glucose [cytosol] <=> D-Glucose [vacuole]

3. H2O transport  vacuolar
   H2O [cytosol] <=> H2O [vacuole]

4. Phosphatidylethanolamine vacuolar transport  yeast specific
   Phosphatidylethanolamine yeast specific [cytosol] <=> Phosphatidylethanolamine yeast specific [vacuole]

5. Phosphate vacuolar transport via proton symport
   H+ [cytosol] + Phosphate [cytosol] <=> H+ [vacuole] + Phosphate [vacuole]

6. Phosphatidylserine vacuolar transport  yeast specific
   Phosphatidylserine yeast specific [cytosol] <=> Phosphatidylserine yeast specific [vacuole]

7. Trehalose vacuolar transport via proton symport
   H+ [cytosol] + Trehalose [cytosol] <=> H+ [vacuole] + Trehalose [vacuole]